Urobilinogen (cpd03430) in ModelSEED biochemistry

formula C33H42N4O6, charge -2, mass 590.0; SMILES CCC1=C(C)C(Cc2[nH]c(Cc3[nH]c(CC4NC(=O)C(C)=C4CC)c(C)c3CCC(=O)[O-])c(CCC(=O)[O-])c2C)NC1=O; InChIKey OBHRVMZSZIDDEK-UHFFFAOYSA-L

Synonyms: I-Urobilinogen; Mesobilirubinogen

KEGG C05790

Formed in:
- 2 H+ + D-Urobilinogen <=> Urobilinogen (rxn04150)
- L-Urobilinogen => 4 H+ + Urobilinogen (rxn04151)
Consumed in:
- O2 + 2 Urobilinogen => 2 H2O + 2 I-Urobilin (rxn04148)